AMP + Pyrophosphate = Adenine + D-5-Phospho-ribosyl 1-diphosphate ( Purine nucleotides and Nucleosides metabolism )
Source: INOH, through Pathway Commons. Organism: Homo sapiens.
Genes (2): APRT, HPRT1
Small molecules (4): 5-O-phosphono-alpha-D-ribofuranosyl diphosphate; Diphosphate; adenine; adenosine 5'-monophosphate
These relations were computed from reaction records, so a cited paper may support only one of the underlying steps. Where INOH names a whole class, such as kinases, every member is listed, tested or not.

Network:
Each of adenosine 5'-monophosphate, 5-O-phosphono-alpha-D-ribofuranosyl diphosphate is consumed under control of APRT, HPRT1.
adenine is consumed under control of APRT [PMID 457664, 865583, 1746557, 3343350, 7056730, 7915931 and 4 more]; HPRT1.
adenosine 5'-monophosphate is used to produce adenine [PMID 692402, 6778226]; 5-O-phosphono-alpha-D-ribofuranosyl diphosphate.
adenine is used to produce adenosine 5'-monophosphate [PMID 692402, 6778226, 14674717, 15196008].
5-O-phosphono-alpha-D-ribofuranosyl diphosphate is used to produce adenosine 5'-monophosphate.
APRT controls production of adenosine 5'-monophosphate [PMID 14674717, 15196008]; 5-O-phosphono-alpha-D-ribofuranosyl diphosphate, adenine.
HPRT1 controls production of 5-O-phosphono-alpha-D-ribofuranosyl diphosphate, adenine, adenosine 5'-monophosphate.
Diphosphate reacts with adenosine 5'-monophosphate [PMID 438652, 692402, 6173037, 6639941, 6778226, 8584017 and 12 more].
adenine reacts with 5-O-phosphono-alpha-D-ribofuranosyl diphosphate.